A KEGG ortholog group

[Pathways]
  TGF-beta signaling pathway (map04350)

[Diseases]
  Shprintzen-Goldberg syndrome (H00659)

Name of this ortholog: Ski oncogene
KEGG ortholog K26503
Symbol: SKI

[Genes in model organisms]
  Homo sapiens (human): SKI
  Mus musculus (house mouse): Ski
  Drosophila melanogaster (fruit fly): Snoo
  Rattus norvegicus (rat): Ski
  Danio rerio (zebrafish): skia, skib

[Cross-references]
  GO: 0046332

[References]
  Nomura N et al. Isolation of human cDNA clones of ski and the ski-related gene, sno. Nucleic Acids Res 17:5489-500 (1989) PMID:2762147
